Regulon: SpyM50075 regulon
Species: Streptococcus pyogenes str. Manfredo
Database: Abasy Atlas

Targets (7):
- SpyM51261, zinc-binding protein AdcA precursor
- rpsN (SpyM50261), 30S ribosomal protein S14
- SpyM50075, MarR family regulatory protein
- SpyM51680, laminin binding protein
- SpyM50750, putative lipoprotein
- SpyM50076, ABC transporter ATP-binding protein
- SpyM50077, ABC transporter permease protein
